EC 2.4.1.67: galactinol-raffinose galactosyltransferase (BRENDA)
Reaction: alpha-D-galactosyl-(1->3)-1D-myo-inositol + raffinose = myo-inositol + stachyose
Class: Transferases > Glycosyltransferases > Hexosyltransferases
Synonyms: AmSTS1, galactinol:raffinose-6-galactosyl-transferase, galactosyltransferase, galactinol-raffinose, More, RFO synthase/galactosylhydrolase, RS4, stachyose synthase, stachyose synthetase, StaS, STS
KEGG pathways: Galactose metabolism
MetaCyc pathways: ajugose biosynthesis I (galactinol-dependent); ajugose biosynthesis II (galactinol-independent); galactosylcyclitol biosynthesis; stachyose biosynthesis

Tanner, W. Die Biosynthese der Stachyose (1967), Ber. Dtsch. Bot. Ges., 80, 111.
Organisms: Phaseolus vulgaris
Natural substrates and products: 1-alpha-D-galactosyl-myo-inositol + raffinose -> myo-inositol + stachyose
Substrates and products: 1-alpha-D-galactosyl-myo-inositol + melibiose -> myo-inositol + alpha-D-galactosyl-6-O-D-galactosyl-alpha-D-glucose (25% activity compared to raffinose); 1-alpha-D-galactosyl-myo-inositol + raffinose -> myo-inositol + stachyose (i.e. galactinol); no substrates are sucrose, maltose, fructose, cellobiose, gentiobiose, melizitose, trehalose; poor substrates are glucose, galactose, lactose; glycerol is no substrate
Source tissue: seed (developing)
Purification: partial
Names used: galactinol:raffinose-6-galactosyl-transferase

Gaudreault, P.R.; Webb, J.A. Stachyose synthesis in leaves of Cucurbita pepo (1981), Phytochemistry, 20, 2629-2633.
Organisms: Cucurbita pepo
Protein: var. melopepo f. torticolis Bailey
Substrates and products: 1-alpha-D-galactosyl-myo-inositol + H2O -> myo-inositol + D-galactose (hydrolysis); 1-alpha-D-galactosyl-myo-inositol + melibiose => myo-inositol + alpha-D-galactosyl-6-O-D-galactosyl-alpha-D-glucose (10% activity compared to raffinose; product: i.e. manninotriose); 1-alpha-D-galactosyl-myo-inositol + raffinose <=> myo-inositol + stachyose (i.e. galactinol); high donor specificity: UDP-galactose or melibiose are no galactosyl-donors; no substrates are sucrose, maltose, fructose, cellobiose, gentiobiose, melizitose, trehalose; no substrates: lactose, glucose, maltotriose, manninotriose; p-nitrophenyl-alpha-D-galactopyranoside + raffinose <=> p-nitrophenol + stachyose (about 10% activity compared to 1-alpha-D-galactosyl-myo-inositol)
Activators (+): no effect of EDTA
Inhibitors (-): Ag+ (weak); Ca2+ (weak); Co2+; Cu2+ (weak); Hg2+; melibiose (i.e. 6-O-alpha-D-galactosyl-alpha-D-glucose, non-competitive to raffinose, weak); Mg2+ (weak); Mn2+; no inhibitors: 5 mM EDTA, 3 mM MoO42-, K+, Na+, Fe3+, stachyose, galactose; myo-inositol (strong, competitive); Ni2+; Tris buffer (0.1 M); Zn2+
Ki: 2 mM for myo-inositol
KM: 0.33 mM for 1-alpha-D-galactosyl-myo-inositol (hydrolysis); 4.6 mM for raffinose (+ 1-alpha-D-galactosyl-myo-inositol); 5.2 mM for melibiose (+ 1-alpha-D-galactosyl-myo-inositol); 7.7 mM for 1-alpha-D-galactosyl-myo-inositol (+ raffinose)
Specific activity: 0.0185 µmol/min/mg (partially purified enzyme)
Localisation: cytoplasm
Source tissue: leaf (mature)
pH optimum: 6.5-6.9 (plateau)
pH range: 5.4-7.6 (about half-maximal activity at pH 5.4 and pH 7.6)
Temperature optimum: 30 °C (assay at)
Storage: 4°C, 0.1 M sodium phosphate buffer, 20 mM 2-mercaptoethanol, up to 45 days
Purification: partial

Schmitz, K.; Holthaus, U. Are sucrosyl-oligosaccharides synthesized in mesophyll protoplasts of mature leaves of Cucurbita melo ? (1986), Planta, 169, 529-535.
Organisms: Cucumis melo
Protein: cv. inodorus
Natural substrates and products: 1-alpha-D-galactosyl-myo-inositol + raffinose -> myo-inositol + stachyose (involved in biosynthesis of sucrosyl-oligosaccharides)
Substrates and products: 1-alpha-D-galactosyl-myo-inositol + raffinose -> myo-inositol + stachyose (i.e. galactinol)
Specific activity: 0.00011 µmol/min/mg (minor-vein-enriched fraction); 0.000833 µmol/min/mg (leaf)
Source tissue: leaf (mature); leaf (not in young leaves); leaf (minor-vein-enriched fraction); not in mesophyll protoplasts
pH optimum: 7 (assay at)
Temperature optimum: 30 °C (assay at)

Bachmann, M.; Matile, P.; Keller, F. Metabolism of the raffinose family oligosaccharides in leaves of Ajuga reptans L.. Cold acclimation, translocation, and sink to source transition: discovery of chain elongation enzyme (1994), Plant Physiol., 105, 1335-1345.
Organisms: Ajuga reptans
Protein: frost.hardy species
Natural substrates and products: 1-alpha-D-galactosyl-myo-inositol + raffinose -> myo-inositol + stachyose (seasonal variations in metabolism of raffinose family oligosaccharides, i.e. RFO)
Substrates and products: 1-alpha-D-galactosyl-myo-inositol + raffinose -> myo-inositol + stachyose (i.e. galactinol)
Activators (+): enzyme activity is enhanced during cold-adaptation
KM: 2.4 mM for 1-alpha-D-galactosyl-myo-inositol; 5.8 mM for raffinose
Specific activity: changes in enzyme activity during leaf development; activity is increased during cold-adaptation
Source tissue: leaf
pH optimum: 6.5-7
Temperature optimum: enzyme activity is enhanced during cold-adaptation; 30 °C
Temperature range: 6-25 °C (Q10 of 2.2)
Names used: stachyose synthase

Bachmann, M.; Keller, F. Metabolism of the raffinose family oligosaccharides in leaves of Ajuga reptans L.. Inter- and intracellular compartmentation (1995), Plant Physiol., 109, 991-998.
Organisms: Ajuga reptans
Protein: frost.hardy species
Natural substrates and products: 1-alpha-D-galactosyl-myo-inositol + raffinose -> myo-inositol + stachyose (intracellular compartmentation of raffinose family oligosaccharide metabolism); stachyose is synthesized in different tissues, depending on its physiological fate, storage stachyose is synthesized in the mesophyll cell cytosol, from which it is immediately uptaken into the vacuole for elongation and storage, transport stachyose is synthesized in the intermediary cells
Substrates and products: 1-alpha-D-galactosyl-myo-inositol + raffinose -> myo-inositol + stachyose (i.e. galactinol)
Activators (+): enzyme activity is enhanced during cold-adaptation
Specific activity: intracellular distribution of the activity; activity is increased during cold-adaptation
Localisation: cytoplasm; extravacuolar; protoplast (mesophyll)
Source tissue: leaf; mesophyll (activity is highly increased during cold-adaptation); stachyose is synthesized in different tissues, depending on its physiological fate, storage stachyose is synthesized in the mesophyll cell cytosol, from which it is immediately taken up into the vacuole for elongation and storage, transport stachyose is synthesized in the intermediary cells
pH optimum: 7
Temperature optimum: enzyme activity is enhanced during cold-adaptation
Names used: stachyose synthase

Peterbauer, T.; Richter, A. Galactosylononitol and stachyose synthesis in seeds of adzuki bean. Purification and characterization of stachyose synthase (1998), Plant Physiol., 117, 165-172.
Organisms: Vigna angularis
Protein: adzuki bean
Natural substrates and products: 1-alpha-D-galactosyl-myo-inositol + D-ononitol -> myo-inositol + alpha-D-galactosyl-D-ononitol (biosynthesis of galactosylononitol); 1-alpha-D-galactosyl-myo-inositol + raffinose -> myo-inositol + stachyose
Substrates and products: 1-alpha-D-galactosyl-myo-inositol + D-ononitol <=> myo-inositol + alpha-D-galactosyl-D-ononitol (ononitol is 1-D-4-O-methyl-myo-inositol); 1-alpha-D-galactosyl-myo-inositol + myo-inositol <=> myo-inositol + 1-alpha-D-galactosyl-myo-inositol (exchange reaction); 1-alpha-D-galactosyl-myo-inositol + myo-inositol <=> myo-inositol + 1-alpha-D-galactosyl-myo-inositol (several isomeric inositols and inositol O-methyl-ethers are substrates, some are inactive, overview); 1-alpha-D-galactosyl-myo-inositol + myo-inositol <=> myo-inositol + 1-alpha-D-galactosyl-myo-inositol (2.25fold increased activity compared to raffinose); 1-alpha-D-galactosyl-myo-inositol + raffinose -> myo-inositol + stachyose (i.e. galactinol); 1-alpha-D-galactosyl-myo-inositol + sequoyitol -> myo-inositol + alpha-D-galactosyl-sequoyitol (sequoyitol is 5-O-methyl-myo-inositol); 1-alpha-D-galactosyl-myo-inositol + sequoyitol -> myo-inositol + alpha-D-galactosyl-sequoyitol (1.3fold increased activity compared to raffinose); alpha-D-galactosyl-D-ononitol + raffinose -> D-ononitol + stachyose; substrate specificity, overview
Metals and ions: dithiothreitol (activation); EDTA (slight stimulation); Mg2+ (slight stimulation)
Inhibitors (-): Cu2+; D-ononitol (competitive inhibition when the enzyme is incubated with both raffinose and D-ononitol simultaneously); Fe2+; Mn2+; raffinose (competitive inhibition when the enzyme is incubated with both raffinose and D-ononitol simultaneously); Zn2+
Ki: 17.9 mM for raffinose (competitive against D-ononitol); 18.7 mM for D-ononitol (competitive against raffinose)
KM: 1.8 mM for 1-alpha-D-galactosyl-myo-inositol (with raffinose); 2.4 mM for raffinose (with 1-alpha-D-galactosyl-myo-inositol at 1.1 mM); 5.5 mM for myo-inositol (with 10 mM 1-alpha-D-galactosyl-myo-inositol in the exchange reaction); 13.2 mM for raffinose (with galactosylononitol at nonsaturating level); 31.3 mM for alpha-D-galactosyl-D-ononitol; 38.6 mM for raffinose (with 1-alpha-D-galactosyl-myo-inositol at nonsaturating level)
Specific activity: 0.67 µmol/min/mg (purified enzyme); 1.3 µmol/min/mg (purified enzyme, substrates: 1-alpha-D-galactosyl-myo-inositol + D-ononitol)
Source tissue: seed
Subunits: monomer (1 * 90100, SDS-PAGE)
Molecular weight: enzyme forms a 283 kDa aggregate during gel filtration step; 90100 Da (1 * 90100, SDS-PAGE); 110000 Da (gel filtration)
pH optimum: several active forms with pI values between 4.7 and 5.0; 6.5-7
Temperature optimum: 35 °C
Temperature range: 23-35 °C (half-maximal activity at 23°C)
pH stability: unstable at low pH-values
Storage: -196°C, stored in liquid N2, stable for at least 4 months; -20°C, loss of 85% activity within 4 months
Names used: stachyose synthase

Hoch, G.; Peterbauer, T.; Richter, A. Purification and characterization of stachyose synthase from lentil (Lens culinaris) seeds: galactopinitol and stachyose synthesis (1999), Arch. Biochem. Biophys., 366, 75-81.
Organisms: Lens culinaris
Natural substrates and products: 1-alpha-D-galactosyl-myo-inositol + raffinose -> myo-inositol + stachyose
Substrates and products: 1-alpha-D-galactosyl-myo-inositol + D-ononitol <=> myo-inositol + alpha-D-galactosyl-D-ononitol (ononitol is 1-D-4-O-methyl-myo-inositol); 1-alpha-D-galactosyl-myo-inositol + D-pinitol <=> myo-inositol + galactopinitol A (D-pinitol is 1-D-3-O-methyl-chiro-inositol; product: i.e. O-alpha-D-galactopyranosyl-(1,2)-4-O-methyl-D-chiro-inositol); 1-alpha-D-galactosyl-myo-inositol + galactopinitol A -> myo-inositol + ciceritol (product: i.e. O-alpha-D-galactopyranosyl-(1,6)-O-alpha-D-galactopyranosyl-(1,2)-4-O-methyl-D-chiro-inositol); 1-alpha-D-galactosyl-myo-inositol + raffinose -> myo-inositol + stachyose (i.e. galactinol); 1-alpha-D-galactosyl-myo-inositol + sequoyitol -> myo-inositol + alpha-D-galactosyl-sequoyitol (sequoyitol is 5-O-methyl-myo-inositol); substrate specificity, overview
KM: 3.3 mM for 1-alpha-D-galactosyl-myo-inositol (with D-pinitol); 5.3 mM for 1-alpha-D-galactosyl-myo-inositol (with raffinose); 9.7 mM for raffinose (with 1-alpha-D-galactosyl-myo-inositol); 12.4 mM for D-pinitol
Specific activity: reaction kinetics; 0.55 µmol/min/mg (purified enzyme)
Source tissue: seed (mature)
Subunits: monomer (1 * 88600, SDS-PAGE)
Molecular weight: 88600 Da (1 * 88600, SDS-PAGE); 99000 Da (gel filtration)
pH optimum: pI: 4.8; 7
Names used: stachyose synthase

Peterbauer, T.; Mucha, J.; Mayer, U.; Popp, M.; Glossl, J.; Richter, A. Stachyose synthesis in seeds of adzuki bean (Vigna angularis): molecular cloning and functional expression of stachyose synthase (1999), Plant J., 20, 509-518.
Organisms: no activity in Spodoptera frugiperda, Vigna angularis
Protein: Q9SBZ0 [Vigna angularis]
Substrates and products: 1-alpha-D-galactosyl-myo-inositol + D-ononitol -> myo-inositol + alpha-D-galactosyl-D-ononitol (recombinant enzyme) [Vigna angularis]; 1-alpha-D-galactosyl-myo-inositol + D-ononitol -> myo-inositol + alpha-D-galactosyl-D-ononitol (ononitol is 1-D-4-O-methyl-myo-inositol) [Vigna angularis]; 1-alpha-D-galactosyl-myo-inositol + raffinose -> myo-inositol + stachyose (native and recombinant enzyme) [Vigna angularis]; 1-alpha-D-galactosyl-myo-inositol + raffinose -> myo-inositol + stachyose (i.e. galactinol) [Vigna angularis]; alpha-D-galactosyl-D-ononitol + raffinose -> D-ononitol + stachyose (recombinant enzyme) [Vigna angularis]
Specific activity: 0.02 µmol/min/mg (recombinant enzyme in Sf21 cells, substrates galactosylononitol and raffinose) [Vigna angularis]; 0.045 µmol/min/mg (recombinant enzyme in Sf21 cells, substrates 1-alpha-D-galactosyl-myo-inositol and D-ononitol) [Vigna angularis]; 0.05 µmol/min/mg (recombinant enzyme in Sf21 cells, substrates 1-alpha-D-galactosyl-myo-inositol and raffinose) [Vigna angularis]
Source tissue: seed (mature) [Vigna angularis]; seed (expression and activity level during seed development) [Vigna angularis]
Subunits: monomer (1 * 98000, recombinant enzyme, SDS-PAGE) [Vigna angularis]
Molecular weight: 94900 Da (DNA and amino acid sequence determination) [Vigna angularis]; 98000 Da (1 * 98000, recombinant enzyme, SDS-PAGE) [Vigna angularis]
pH optimum: pI: 5.39 [Vigna angularis]; 7 (assay at) [Vigna angularis]
Temperature optimum: 30 °C (assay at) [Vigna angularis]
Cloning: DNA and amino acid determination, functional expression in Spodoptera frugiperda Sf21 insect cells via baculovirus infection [Vigna angularis]
Names used: stachyose synthase [Vigna angularis]

Peterbauer, T.; Mucha, J.; Mach, L.; Richter, A. Chain Elongation of raffinose in pea seeds. Isolation, characterization, and molecular cloning of mutifunctional enzyme catalyzing the synthesis of stachyose and verbascose (2002), J. Biol. Chem., 277, 194-200.
Organisms: Pisum sativum
Protein: STS1 (Q93XK2) (cv. Wunder von Kelvedon)
Reaction and mechanism: alpha-D-galactosyl-(1->3)-1D-myo-inositol + raffinose = myo-inositol + stachyose (minimum double displacement mechanism)
Substrates and products: 1-alpha-D-galactosyl-myo-inositol + D-ononitol -> myo-inositol + alpha-D-galactosyl-D-ononitol (144.6% activity compared to raffinose); 1-alpha-D-galactosyl-myo-inositol + D-ononitol -> myo-inositol + alpha-D-galactosyl-D-ononitol (ononitol is 1-D-4-O-methyl-myo-inositol); 1-alpha-D-galactosyl-myo-inositol + D-pinitol -> myo-inositol + galactopinitol A (11.2% activity compared to raffinose; product: i.e. O-alpha-D-galactopyranosyl-(1,2)-4-O-methyl-D-chiro-inositol); 1-alpha-D-galactosyl-myo-inositol + D-pinitol -> myo-inositol + galactopinitol A (D-pinitol is 1-D-3-O-methyl-chiro-inositol; product: i.e. O-alpha-D-galactopyranosyl-(1,2)-4-O-methyl-D-chiro-inositol); 1-alpha-D-galactosyl-myo-inositol + H2O -> myo-inositol + D-galactose (hydrolysis); 1-alpha-D-galactosyl-myo-inositol + raffinose -> myo-inositol + stachyose (i.e. galactinol); 1-alpha-D-galactosyl-myo-inositol + sequoyitol -> myo-inositol + alpha-D-galactosyl-sequoyitol (sequoyitol is 5-O-methyl-myo-inositol); 1-alpha-D-galactosyl-myo-inositol + sequoyitol -> myo-inositol + alpha-D-galactosyl-sequoyitol (156.6% activity compared to raffinose); 1-alpha-D-galactosyl-myo-inositol + stachyose -> myo-inositol + verbascose (12.1% activity compared to raffinose); 1-alpha-D-galactosyl-myo-inositol + verbascose -> myo-inositol + ajugose; alpha-D-galactosyl-D-ononitol + raffinose -> D-ononitol + stachyose (65.8% activity compared to 1-alpha-D-galactosyl-myo-inositol); alpha-D-galactosyl-D-ononitol + stachyose -> D-ononitol + verbascose (9.9% activity compared to 1-alpha-D-galactosyl-myo-inositol); native and recombinant enzyme show similar activity; sucrose is no acceptor substrate; stachyose + stachyose -> raffinose + verbascose
Specific activity: 0.5 µmol/min/mg (purified enzyme)
Source tissue: seed (developing)
Subunits: monomer (1 * 95000, about, SDS-PAGE)
Molecular weight: 95000 Da (1 * 95000, about, SDS-PAGE)
pH optimum: 7
Temperature optimum: 30 °C (assay at)
Cloning: cloned from maturing seeds, DNA sequence determination and analysis, functional expression in Spodoptera frugiperda Sf9 insect cells via baculovirus infection
Names used: stachyose synthase

Voitsekhovskaja, O.V.; Rudashevskaya, E.L.; Demchenko, K.N.; Pakhomova, M.V.; Batashev, D.R.; Gamalei, Y.V.; Lohaus, G.; Pawlowski, K. Evidence for functional heterogeneity of sieve element-companion cell complexes in minor vein phloem of Alonsoa meridionalis (2009), J. Exp. Bot., 60, 1873-1883.
Organisms: Alonsoa meridionalis
Protein: sts1 (Q8L5R0)
Expression: highest expression levels in mature leaves and in cotyledons, followed by young leaves; no expression detected in stem, root, flower and fruit; up-regulated (enhanced expression when grown on agar plates supplemented with 4% sucrose under high light growth conditions)
Source tissue: cotyledon; flower; fruit; leaf; root; seedling; stem
Variants: fusion product with beta-glucuronidase transformed into Arabidopsis thaliana
Cloning: transformation in Agrobacterium tumefaciens, infiltratet in Arabidopsis thaliana
Names used: AmSTS1; stachyose synthase

Meng, F.; Hu, L.; Wang, S.; Sui, X.; Wei, L.; Wei, Y.; Sun, J.; Zhang, Z. Effects of exogenous abscisic acid (ABA) on cucumber seedling leaf carbohydrate metabolism under low temperature (2008), Plant Growth Regul., 56, 233-244.
Organisms: Cucumis sativus
Protein: a cold-tolerant cultivar, Guonong No. 25, and a cold sensitive cultivar, Guonong No. 41
Substrates and products: galactinol + raffinose -> ? (assay at pH 7.0, 25°C, 90 min, reaction terminated by addition of NaOH)
Activators (+): abscisic acid (in concentration of 50 and 150 micromol/l); higher enzyme activity in the cold-sensitive cultivar, Guonong No. 41; increase of activity for 3 days in the cold-tolerant cultivar, Guonong No. 25
Inhibitors (-): abscisic acid (in concentration of 250 micromol/l); decrease of activity in the cold-sensitive culitvar, Guonong No. 41
Specific activity: 0.0004167 µmol/min/mg (value about, after 6 days of cold treatment and 250 micromol/l exogenous abscisic acid); 0.00167 µmol/min/mg (value about, cold-sensitve cultivar, Guonong No. 41, grown under low temperature for 9 days); 0.00167 µmol/min/mg (value about, cold-tolerant cultivar, Guonong No. 25, grown under normal temperature); 0.0033 µmol/min/mg (value about, cold-sensitve cultivar, Guonong No. 41, grown under low temperature for 3 days); 0.0033 µmol/min/mg (value about, cold-tolerant cultivar, Guonong No. 25, grown under low temperature for 3 days); 0.004167 µmol/min/mg (value about, after 6 days of cold treatment and 50 micromol/l exogenous abscisic acid); 0.00458 µmol/min/mg (value about, after 6 days of cold treatment and 150 micromol/l exogenous abscisic acid); 0.0067 µmol/min/mg (value about, cold-sensitve cultivar, Guonong No. 41, grown under normal temperature)
Function: metabolism (stachyose biosynthesis)
Source tissue: leaf
pH optimum: 7 (assay at)
Temperature optimum: 25 °C (assay at)
Purification: desalted
Names used: stachyose synthase; STS

Hu, L.; Meng, F.; Wang, S.; Sui, X.; Li, W.; Wei, Y.; Sun, J.; Zhang, Z. Changes in carbohydrate levels and their metabolic enzymes in leaves, phloem sap and mesocarp during cucumber (Cucumis sativus L.) fruit development (2009), Sci. Hortic., 121, 131-137.
Organisms: Cucumis sativus
Substrates and products: galactinol + raffinose -> myo-inositol + stachyose (assay at pH 7.0, 25°C, 90 min, reaction terminated by addition of NaOH)
Activators (+): increase of enzyme activity in leaves during fruit development until day 12 after anthesis
Inhibitors (-): decrease of enzyme activity in mesocarp tissue during fruit development
Specific activity: 0.0067 µmol/min/mg (value about, leaf, 2 days before anthesis); 0.0067 µmol/min/mg (value about, mesocarp tissue, 12 days after anthesis); 0.0067 µmol/min/mg (value about, mesocarp tissue, 16 days after anthesis); 0.0083 µmol/min/mg (value about, mesocarp tissue, 8 days after anthesis); 0.01 µmol/min/mg (value about, leaf, day of anthesis); 0.01 µmol/min/mg (value about, mesocarp tissue, 4 days after anthesis); 0.01167 µmol/min/mg (value about, mesocarp tissue, day of anthesis); 0.0125 µmol/min/mg (value about, leaf, 4 days after anthesis); 0.013 µmol/min/mg (value about, mesocarp tissue, 2 days before anthesis); 0.0167 µmol/min/mg (value about, leaf, 8 days after anthesis); 0.02083 µmol/min/mg (value about, leaf, 20 days after anthesis); 0.025 µmol/min/mg (value about, leaf, 16 days after anthesis); 0.02917 µmol/min/mg (value about, leaf, 12 days after anthesis); 0.04167 µmol/min/mg (value about, mesocarp tissue, 20 days after anthesis)
Source tissue: fruit; leaf (mature); phloem
pH optimum: 7 (assay at)
Temperature optimum: 25 °C (assay at)
Names used: stachyose synthase; STS

Iftime, D.; Hannah, M.A.; Peterbauer, T.; Heyer, A.G. Stachyose in the cytosol does not influence freezing tolerance of transgenic Arabidopsis expressing stachyose synthase from adzuki bean (2011), Plant Sci., 180, 24-30.
Organisms: Vigna angularis
Protein: adzuki bean
Natural substrates and products: 1-alpha-D-galactosyl-myo-inositol + raffinose -> myo-inositol + stachyose
Function: physiological function (the enzyme protects the thylakoid but not the plasma membrane during freezing by stachyose production)
Cloning: expressed in Arabidopsis thaliana
Names used: stachyose synthase

Egert, A.; Eicher, B.; Keller, F.; Peters, S. Evidence for water deficit-induced mass increases of raffinose family oligosaccharides (RFOs) in the leaves of three Craterostigma resurrection plant species (2015), Front. Physiol., 6, 206.
Organisms: Craterostigma plantagineum
Natural substrates and products: alpha-D-galactosyl-(1->3)-1D-myo-inositol + raffinose -> myo-inositol + stachyose
Expression: down-regulated (enzyme expression decreases strongly during 20 days of dehydration but increases again following 24 h rehydration)
Source tissue: leaf
Names used: stachyose synthase; StaS

Gangl, R.; Behmueller, R.; Tenhaken, R. Molecular cloning of AtRS4, a seed specific multifunctional RFO synthase/galactosylhydrolase in Arabidopsis thaliana (2015), Front. Plant Sci., 6, 789.
Organisms: Arabidopsis thaliana, Arabidopsis thaliana Col-0
Protein: ecotype Columbia; gene RFS4, isozyme RS4 [Arabidopsis thaliana]; gene RFS4, isozyme RS4 [Arabidopsis thaliana Col-0]
Natural substrates and products: alpha-D-galactosyl-(1->3)-1D-myo-inositol + raffinose -> myo-inositol + stachyose [Arabidopsis thaliana, Arabidopsis thaliana Col-0]; the multifunctional enzyme is a raffinose and high affinity stachyose synthase, EC 2.4.1.82 and EC 2.4.1.67, as well as stachyose and galactinol specific galactosylhydrolase [Arabidopsis thaliana, Arabidopsis thaliana Col-0]
Metals and ions: Mg2+ (stabilizes the enzyme) [Arabidopsis thaliana]; K-phosphate buffer is preferred [Arabidopsis thaliana]
KM: Michaelis-Menten kinetics [Arabidopsis thaliana]; 0.2592 mM for raffinose (at pH 7.0 and 25°C) [Arabidopsis thaliana]; 0.2592 mM for raffinose (pH 7.0, 25°C, recombinant His-tagged enzyme) [Arabidopsis thaliana]
Specific activity: 0.28 µmol/min/mg (purified recombinant enzyme, pH 7.0, 25°C) [Arabidopsis thaliana]
Function: malfunction (metabolite phenotype of DELTAAtRS4 mutant seeds, overview) [Arabidopsis thaliana]; metabolism (biosynthesis of RFOs proceeds by stepwise transfer of galactosyl units. The second step involves raffinose synthase, AtRS5, EC 2.4.1.82, which transfers the galactosyl unit from galactinol to the C6 position of the glucose unit in sucrose forming an alpha-1,6-galactosidic linkage to yield the trisaccharide raffinose. In a third step, stachyose synthase, AtRS4, EC 2.4.1.67, transfers the galactosyl moiety from galactinol to the C6 position of the galactose unit in raffinose to yield the tetrasaccharide stachyose) [Arabidopsis thaliana]; physiological function (AtRS4 is the only stachyose synthase in the genome of Arabidopsis thaliana. Stachyose synthase is an important enzyme involved in the biosynthesis of raffinose family oligosaccharides, which occur frequently in higher plants. The enzyme represents a key regulation mechanism in the raffinose family oligosaccharide physiology of Arabidosis thaliana due to its multifunctional enzyme activity. AtRS4 is possibly the second seed-specific raffinose synthase beside AtRS5, which is responsible for raffinose accumulation under abiotic stress) [Arabidopsis thaliana]
Source tissue: seed [Arabidopsis thaliana]; seed (isozyme RS4 is seed-specific) [Arabidopsis thaliana]; silique [Arabidopsis thaliana]
Variants: isolation of a T-DNA insertional mutant in the AtRS4 gene, only semi-quantitative PCR from wild-type siliques shows a specific transcriptional AtRS4PCR product. Metabolite measurements in seeds of DELTAAtRS4 mutant plants reveal a total loss of stachyose in DELTAAtRS4 mutant seeds [Arabidopsis thaliana]
Subunits: x * 98010, about, sequence calculation, x * 100000, recombinant His-tagged enzyme, SDS-PAGE [Arabidopsis thaliana]; monomer (1 * 98001, calculated from amino acid sequence) [Arabidopsis thaliana]
Molecular weight: 98001 Da (1 * 98001, calculated from amino acid sequence) [Arabidopsis thaliana]; 98010 Da (x * 98010, about, sequence calculation, x * 100000, recombinant His-tagged enzyme, SDS-PAGE) [Arabidopsis thaliana]; 100000 Da (gel filtration) [Arabidopsis thaliana]
pH optimum: 6 [Arabidopsis thaliana]
pH range: 6-8 (tested range, maximal activity at pH 6.0, 65.8% of maximal activity at pH 8.0, 89.5% at pH 7.0) [Arabidopsis thaliana]; 7-8 (89.5% and 65.8% of activity at pH 7.0 and pH 8.0, respectively) [Arabidopsis thaliana]
Temperature optimum: 25 °C [Arabidopsis thaliana]; 25 °C (measured at pH 8.0) [Arabidopsis thaliana]
Temperature range: 5-35 °C (activity range, inactive at 0°C and 40°C) [Arabidopsis thaliana]; 5-35 °C (at 5°C, 22.2% of enzyme activity is sustained, whereas 98.3% of the activity is lost at 40°C caused by protein inactivation) [Arabidopsis thaliana]
Stability: Mg2+, bovine serum albumin, Triton, Tween 20, and DTT stabilize the enzyme, the latter is used in the enzyme assay [Arabidopsis thaliana]; utilization of Na-phosphate and MES buffer (pH 7.0) leads to 86.5% and 82.5% of enzyme activity, respectively, compared with 100% enzyme activity in K-phosphate buffer at the same pH [Arabidopsis thaliana]
Cloning: expressed in Escherichia coli [Arabidopsis thaliana]; gene RFS4, cloning from seeds and functional recombinant expression of His-tagged enzyme in Escherichia coli [Arabidopsis thaliana]
Purification: nickel affinity column chromatography [Arabidopsis thaliana]; recombinant His-tagged enzyme from Escherichia coli by nickel affinity chromatography [Arabidopsis thaliana]
Names used: cf. EC 2.4.1.82 [Arabidopsis thaliana]; RFO synthase/galactosylhydrolase [Arabidopsis thaliana]; RS4 (multifunctional enzyme) [Arabidopsis thaliana]; stachyose synthase [Arabidopsis thaliana]; StaS [Arabidopsis thaliana]; STS [Arabidopsis thaliana]

Qiu, D.; Vuong, T.; Valliyodan, B.; Shi, H.; Guo, B.; Shannon, J.G.; Nguyen, H.T. Identification and characterization of a stachyose synthase gene controlling reduced stachyose content in soybean (2015), Theor. Appl. Genet., 128, 2167-2176.
Organisms: Glycine max
Natural substrates and products: alpha-D-galactosyl-(1->3)-1D-myo-inositol + raffinose -> myo-inositol + stachyose
Function: metabolism (the enzyme is responsible for stachyose biosynthesis)
Names used: stachyose synthase; STS

Zhang, J.; Gu, H.; Dai, H.; Zhang, Z.; Miao, M. Alternative polyadenylation of the stacyose synthase gene mediates source-sink regulation in cucumber (2020), J. Plant Physiol., 245, 153111 .
Organisms: Cucumis sativus
Protein: A8CM21 (variant STS1, alternative polyadenylation produces 3 transcript isoforms from one gene)
Expression: down-regulated (STS1 expression in cucumber calli is down-regulated by product stachyose); alternative polyadenylation produces 3 transcript isoforms from one gene. The cDNAs have the same 5'UTR and the open reading frame, but differ in their 3' UTRs, and the relative stabilities of three transcripts vary among different tissues and different leaf development stages of cucumber; up-regulated (STS1 expression in cucumber calli is upregulated by substrate raffinose)
Source tissue: callus (STS1 expression in cucumber calli is upregulated by substrate raffinose and down-regulated by product stachyose); leaf (STS1 is the most stable isoform in the fruit-node leaf. In fruit-carrying node leaves, the expression of isoforms STS2 and STS3 is severely inhibited and only STS1 is highly expressed)

Lue, J.; Sui, X.; Ma, S.; Li, X.; Liu, H.; Zhang, Z. Suppression of cucumber stachyose synthase gene (CsSTS) inhibits phloem loading and reduces low temperature stress tolerance (2017), Plant Mol. Biol., 95, 1-15 .
Organisms: Cucumis sativus
Protein: STS (Q45Q19)
Function: physiological function STS is involved in phloem loading of cucumber leaves, showing reductions in STS activity and stachyose content along with a small amount of starch accumulation in leaves. After 6°C low temperature stress, malondialdehyde content and electrical conductivity increase, especially in STS-RNAi plants. STS expression is up-regulated, STS activity and stachyose level increase, the activities of reactive-oxygen-scavenging enzyme in cucumber seedlings improve significantly and starch accumulation reduces in STS overexpressing lines
Source tissue: flower transcript levels are the highest in mature leaves and are very low in other organs such as roots, stems, young leaves, male and female flowers and fruits; fruit transcript levels are the highest in mature leaves and are very low in other organs such as roots, stems, young leaves, male and female flowers and fruits; leaf mainly expresses in the phloem of the minor veins in mature leaves. Transcript levels are the highest in mature leaves and are very low in other organs such as roots, stems, young leaves, male and female flowers and fruits; phloem main expresses in the phloem of the minor veins in mature leaves; root transcript levels are the highest in mature leaves and are very low in other organs such as roots, stems, young leaves, male and female flowers and fruits; stem transcript levels are the highest in mature leaves and are very low in other organs such as roots, stems, young leaves, male and female flowers and fruits
Names used: STS